Glycerophospholipid Metabolism in Pseudomonas putida
Subsystem of Taffi2014 - Extension of metabolic reconstruction of Pseudomonas putida KT2440 with aerobic pathway of PCBs degradation (BioModels MODEL1407250000), a genome-scale metabolic model of Pseudomonas putida. It holds 62 reactions and 14 genes.

1. Glyceraldehyde facilitated diffusion (periplasm)
   D-Glyceraldehyde [periplasm] <=> D-Glyceraldehyde [cytoplasm]
   Genes: PP_1076
   Evidence: PMID 5963505, 9141691

2. alcohol dehydrogenase (glycerol), EC 1.1.1.1
   D-Glyceraldehyde + H+ + Nicotinamide adenine dinucleotide - reduced <=> Glycerol + Nicotinamide adenine dinucleotide  (cytoplasm)

3. glycerol transport via channel (periplasm)
   Glycerol [cytoplasm] <=> Glycerol [periplasm]
   Genes: PP_1076
   Evidence: PMID 5963505, 9141691

4. cardiolipin synthase (periplasmic, n-C12:0)
   2 Phosphatidylglycerol (didodecanoyl, n-C12:0) <=> cardiolipin (tetradodecanoyl, n-C12:0) + Glycerol  (periplasm)
   Genes: PP_5364
   Evidence: PMID 17472630

5. cardiolipin synthase (periplasmic, n-C16:0)
   2 Phosphatidylglycerol (dihexadecanoyl, n-C16:0) <=> cardiolipin (tetrahexadecanoyl, n-C16:0) + Glycerol  (periplasm)
   Genes: PP_5364
   Evidence: PMID 17472630

6. cardiolipin synthase (periplasmic, n-C16:1)
   2 Phosphatidylglycerol (dihexadec-9-enoyl, n-C16:1) <=> cardiolipin (tetrahexadec-9-enoyl, n-C16:1) + Glycerol  (periplasm)
   Genes: PP_5364
   Evidence: PMID 17472630

7. cardiolipin synthase (periplasmic, n-C18:0)
   2 Phosphatidylglycerol (dioctadecanoyl, n-C18:0) <=> cardiolipin (tetraoctadecanoyl, n-C18:0) + Glycerol  (periplasm)
   Genes: PP_5364
   Evidence: PMID 17472630

8. cardiolipin synthase (periplasmic, n-C18:1)
   2 Phosphatidylglycerol (dioctadec-11-enoyl, n-C18:1) <=> cardiolipin (tetraoctadec-11-enoyl, n-C18:1) + Glycerol  (periplasm)
   Genes: PP_5364
   Evidence: PMID 17472630

9. glycerol kinase, EC 2.7.1.30
   ATP + Glycerol => ADP + Glycerol 3-phosphate + H+  (cytoplasm)
   Genes: PP_1075

10. glycerol-3-phosphate acyltransferase (C12:0), EC 2.3.1.15
   Dodecanoyl-ACP (n-C12:0ACP) + Glycerol 3-phosphate => 1-dodecanoyl-sn-glycerol 3-phosphate + acyl carrier protein  (cytoplasm)
   Genes: PP_1520

11. 1-tetradecanoyl-sn-glycerol 3-phosphate O-acyltransferase (n-C12:0), EC 2.3.1.51
   1-dodecanoyl-sn-glycerol 3-phosphate + Dodecanoyl-ACP (n-C12:0ACP) => acyl carrier protein + 1,2-didodecanoyl-sn-glycerol 3-phosphate  (cytoplasm)
   Genes: PP_1844

12. CDP-diacylglycerol synthetase (n-C12:0), EC 2.7.7.41
   CTP + H+ + 1,2-didodecanoyl-sn-glycerol 3-phosphate => CDP-1,2-didodecanoylglycerol + Diphosphate  (cytoplasm)
   Genes: PP_1596
   Evidence: PMID 8654980

13. Phosphatidylglycerol synthase (n-C12:0), EC 2.7.8.5
   CDP-1,2-didodecanoylglycerol + Glycerol 3-phosphate => CMP + H+ + Phosphatidylglycerophosphate (didodecanoyl, n-C12:0)  (cytoplasm)
   Genes: PP_4097
   Evidence: PMID 12534463

14. phosphatidylglycerophosphate transport via ABC system (n-C12:0, periplasm)
   ATP [cytoplasm] + H2O [cytoplasm] + Phosphatidylglycerophosphate (didodecanoyl, n-C12:0) [cytoplasm] => ADP [cytoplasm] + H+ [cytoplasm] + Phosphatidylglycerophosphate (didodecanoyl, n-C12:0) [periplasm] + Phosphate [cytoplasm]
   Genes: PP_4935

15. phosphatidylglycerol phosphate phosphatase (periplasm, n-C14:0), EC 3.1.3.27
   H2O + Phosphatidylglycerophosphate (didodecanoyl, n-C12:0) => Phosphatidylglycerol (didodecanoyl, n-C12:0) + Phosphate  (periplasm)
   Genes: PP_0520
   Evidence: PMID 14527277, 12534463

16. phosphatidylglycerol phosphate phosphatase (n-C14:0), EC 3.1.3.27
   H2O + Phosphatidylglycerophosphate (didodecanoyl, n-C12:0) => Phosphatidylglycerol (didodecanoyl, n-C12:0) + Phosphate  (cytoplasm)
   Genes: PP_0520
   Evidence: PMID 14527277, 12534463

17. Phosphatidylserine syntase (n-C12:0), EC 2.7.8.8
   CDP-1,2-didodecanoylglycerol + L-Serine => CMP + H+ + phosphatidylserine (didodecanoyl, n-C12:0)  (cytoplasm)
   Genes: (PP_4677) or (PP_3664)
   Evidence: PMID 14663079, 9020089

18. Phosphatidylserine decarboxylase (n-C12:0), EC 4.1.1.65
   H+ + phosphatidylserine (didodecanoyl, n-C12:0) => CO2 + phosphatidylethanolamine (didodecanoyl, n-C12:0)  (cytoplasm)
   Genes: PP_4908
   Evidence: PMID 14663079, 9020089

19. phosphatidylethanolamine transport via ABC system (n-C12:0, periplasm)
   ATP [cytoplasm] + H2O [cytoplasm] + phosphatidylethanolamine (didodecanoyl, n-C12:0) [cytoplasm] => ADP [cytoplasm] + H+ [cytoplasm] + phosphatidylethanolamine (didodecanoyl, n-C12:0) [periplasm] + Phosphate [cytoplasm]
   Genes: PP_4935

20. glycerol-3-phosphate acyltransferase (C16:0), EC 2.3.1.15
   Glycerol 3-phosphate + Palmitoyl-ACP (n-C16:0ACP) => 1-hexadecanoyl-sn-glycerol 3-phosphate + acyl carrier protein  (cytoplasm)
   Genes: PP_1520

21. 1-hexadecanoyl-sn-glycerol 3-phosphate O-acyltransferase (n-C16:0), EC 2.3.1.51
   1-hexadecanoyl-sn-glycerol 3-phosphate + Palmitoyl-ACP (n-C16:0ACP) => acyl carrier protein + 1,2-dihexadecanoyl-sn-glycerol 3-phosphate  (cytoplasm)
   Genes: PP_1844

22. CDP-diacylglycerol synthetase (n-C16:0), EC 2.7.7.41
   CTP + H+ + 1,2-dihexadecanoyl-sn-glycerol 3-phosphate => CDP-1,2-dihexadecanoylglycerol + Diphosphate  (cytoplasm)
   Genes: PP_1596
   Evidence: PMID 8654980

23. Phosphatidylglycerol synthase (n-C16:0), EC 2.7.8.5
   CDP-1,2-dihexadecanoylglycerol + Glycerol 3-phosphate => CMP + H+ + Phosphatidylglycerophosphate (dihexadecanoyl, n-C16:0)  (cytoplasm)
   Genes: PP_4097
   Evidence: PMID 12534463

24. phosphatidylglycerophosphate transport via ABC system (n-C16:0, periplasm)
   ATP [cytoplasm] + H2O [cytoplasm] + Phosphatidylglycerophosphate (dihexadecanoyl, n-C16:0) [cytoplasm] => ADP [cytoplasm] + H+ [cytoplasm] + Phosphatidylglycerophosphate (dihexadecanoyl, n-C16:0) [periplasm] + Phosphate [cytoplasm]
   Genes: PP_4935

25. phosphatidylglycerol phosphate phosphatase (periplasm, n-C16:0), EC 3.1.3.27
   H2O + Phosphatidylglycerophosphate (dihexadecanoyl, n-C16:0) => Phosphatidylglycerol (dihexadecanoyl, n-C16:0) + Phosphate  (periplasm)
   Genes: PP_0520
   Evidence: PMID 14527277, 12534463

26. phosphatidylglycerol phosphate phosphatase (n-C16:0), EC 3.1.3.27
   H2O + Phosphatidylglycerophosphate (dihexadecanoyl, n-C16:0) => Phosphatidylglycerol (dihexadecanoyl, n-C16:0) + Phosphate  (cytoplasm)
   Genes: PP_0520
   Evidence: PMID 14527277, 12534463

27. Phosphatidylserine syntase (n-C16:0), EC 2.7.8.8
   CDP-1,2-dihexadecanoylglycerol + L-Serine => CMP + H+ + phosphatidylserine (dihexadecanoyl, n-C16:0)  (cytoplasm)
   Genes: (PP_4677) or (PP_3664)
   Evidence: PMID 14663079, 9020089

28. Phosphatidylserine decarboxylase (n-C16:0), EC 4.1.1.65
   H+ + phosphatidylserine (dihexadecanoyl, n-C16:0) => CO2 + phosphatidylethanolamine (dihexadecanoyl, n-C16:0)  (cytoplasm)
   Genes: PP_4908
   Evidence: PMID 14663079, 9020089

29. phosphatidylethanolamine transport via ABC system (n-C16:0, periplasm)
   ATP [cytoplasm] + H2O [cytoplasm] + phosphatidylethanolamine (dihexadecanoyl, n-C16:0) [cytoplasm] => ADP [cytoplasm] + H+ [cytoplasm] + phosphatidylethanolamine (dihexadecanoyl, n-C16:0) [periplasm] + Phosphate [cytoplasm]
   Genes: PP_4935

30. glycerol-3-phosphate acyltransferase (C16:1), EC 2.3.1.15
   Glycerol 3-phosphate + cis-hexadec-9-enoyl-[acyl-carrier protein] (n-C16:1) => 1-hexadec-9-enoyl-sn-glycerol 3-phosphate + acyl carrier protein  (cytoplasm)
   Genes: PP_1520

31. 1-hexadec-7-enoyl-sn-glycerol 3-phosphate O-acyltransferase (n-C16:1), EC 2.3.1.51
   1-hexadec-9-enoyl-sn-glycerol 3-phosphate + cis-hexadec-9-enoyl-[acyl-carrier protein] (n-C16:1) => acyl carrier protein + 1,2-dihexadec-9-enoyl-sn-glycerol 3-phosphate  (cytoplasm)
   Genes: PP_1844

32. CDP-diacylglycerol synthetase (n-C16:1), EC 2.7.7.41
   CTP + H+ + 1,2-dihexadec-9-enoyl-sn-glycerol 3-phosphate => CDP-1,2-dihexadec-9-enoylglycerol + Diphosphate  (cytoplasm)
   Genes: PP_1596
   Evidence: PMID 8654980

33. Phosphatidylglycerol synthase (n-C16:1), EC 2.7.8.5
   CDP-1,2-dihexadec-9-enoylglycerol + Glycerol 3-phosphate => CMP + H+ + Phosphatidylglycerophosphate (dihexadec-9-enoyl, n-C16:1)  (cytoplasm)
   Genes: PP_4097
   Evidence: PMID 12534463

34. phosphatidylglycerophosphate transport via ABC system (n-C16:1, periplasm)
   ATP [cytoplasm] + H2O [cytoplasm] + Phosphatidylglycerophosphate (dihexadec-9-enoyl, n-C16:1) [cytoplasm] => ADP [cytoplasm] + H+ [cytoplasm] + Phosphatidylglycerophosphate (dihexadec-9-enoyl, n-C16:1) [periplasm] + Phosphate [cytoplasm]
   Genes: PP_4935

35. phosphatidylglycerol phosphate phosphatase (periplasm, n-C16:1), EC 3.1.3.27
   H2O + Phosphatidylglycerophosphate (dihexadec-9-enoyl, n-C16:1) => Phosphatidylglycerol (dihexadec-9-enoyl, n-C16:1) + Phosphate  (periplasm)
   Genes: PP_0520
   Evidence: PMID 14527277, 12534463

36. phosphatidylglycerol phosphate phosphatase (n-C16:1), EC 3.1.3.27
   H2O + Phosphatidylglycerophosphate (dihexadec-9-enoyl, n-C16:1) => Phosphatidylglycerol (dihexadec-9-enoyl, n-C16:1) + Phosphate  (cytoplasm)
   Genes: PP_0520
   Evidence: PMID 14527277, 12534463

37. Phosphatidylserine syntase (n-C16:1), EC 2.7.8.8
   CDP-1,2-dihexadec-9-enoylglycerol + L-Serine => CMP + H+ + phosphatidylserine (dihexadec-9-enoyl, n-C16:1)  (cytoplasm)
   Genes: (PP_4677) or (PP_3664)
   Evidence: PMID 14663079, 9020089

38. Phosphatidylserine decarboxylase (n-C16:1), EC 4.1.1.65
   H+ + phosphatidylserine (dihexadec-9-enoyl, n-C16:1) => CO2 + phosphatidylethanolamine (dihexadec-9enoyl, n-C16:1)  (cytoplasm)
   Genes: PP_4908
   Evidence: PMID 14663079, 9020089

39. phosphatidylethanolamine transport via ABC system (n-C16:1, periplasm)
   ATP [cytoplasm] + H2O [cytoplasm] + phosphatidylethanolamine (dihexadec-9enoyl, n-C16:1) [cytoplasm] => ADP [cytoplasm] + H+ [cytoplasm] + phosphatidylethanolamine (dihexadec-9enoyl, n-C16:1) [periplasm] + Phosphate [cytoplasm]
   Genes: PP_4935

40. glycerol-3-phosphate acyltransferase (C18:0), EC 2.3.1.15
   Glycerol 3-phosphate + Octadecanoyl-ACP (n-C18:0ACP) => 1-octadecanoyl-sn-glycerol 3-phosphate + acyl carrier protein  (cytoplasm)
   Genes: PP_1520

41. 1-octadecanoyl-sn-glycerol 3-phosphate O-acyltransferase (n-C18:0), EC 2.3.1.51
   1-octadecanoyl-sn-glycerol 3-phosphate + Octadecanoyl-ACP (n-C18:0ACP) => acyl carrier protein + 1,2-dioctadecanoyl-sn-glycerol 3-phosphate  (cytoplasm)
   Genes: PP_1844

42. CDP-diacylglycerol synthetase (n-C18:0), EC 2.7.7.41
   CTP + H+ + 1,2-dioctadecanoyl-sn-glycerol 3-phosphate => CDP-1,2-dioctadecanoylglycerol + Diphosphate  (cytoplasm)
   Genes: PP_1596
   Evidence: PMID 8654980

43. Phosphatidylglycerol synthase (n-C18:0), EC 2.7.8.5
   CDP-1,2-dioctadecanoylglycerol + Glycerol 3-phosphate => CMP + H+ + Phosphatidylglycerophosphate (dioctadecanoyl, n-C18:0)  (cytoplasm)
   Genes: PP_4097
   Evidence: PMID 12534463

44. phosphatidylglycerophosphate transport via ABC system (n-C18:0, periplasm)
   ATP [cytoplasm] + H2O [cytoplasm] + Phosphatidylglycerophosphate (dioctadecanoyl, n-C18:0) [cytoplasm] => ADP [cytoplasm] + H+ [cytoplasm] + Phosphatidylglycerophosphate (dioctadecanoyl, n-C18:0) [periplasm] + Phosphate [cytoplasm]
   Genes: PP_4935

45. phosphatidylglycerol phosphate phosphatase (periplasm, n-C18:0), EC 3.1.3.27
   H2O + Phosphatidylglycerophosphate (dioctadecanoyl, n-C18:0) => Phosphatidylglycerol (dioctadecanoyl, n-C18:0) + Phosphate  (periplasm)
   Genes: PP_0520
   Evidence: PMID 14527277, 12534463

46. phosphatidylglycerol phosphate phosphatase (n-C18:0), EC 3.1.3.27
   H2O + Phosphatidylglycerophosphate (dioctadecanoyl, n-C18:0) => Phosphatidylglycerol (dioctadecanoyl, n-C18:0) + Phosphate  (cytoplasm)
   Genes: PP_0520
   Evidence: PMID 14527277, 12534463

47. Phosphatidylserine syntase (n-C18:0), EC 2.7.8.8
   CDP-1,2-dioctadecanoylglycerol + L-Serine => CMP + H+ + phosphatidylserine (dioctadecanoyl, n-C18:0)  (cytoplasm)
   Genes: (PP_3664) or (PP_4677)
   Evidence: PMID 14663079, 9020089

48. Phosphatidylserine decarboxylase (n-C18:0), EC 4.1.1.65
   H+ + phosphatidylserine (dioctadecanoyl, n-C18:0) => CO2 + phosphatidylethanolamine (dioctadecanoyl, n-C18:0)  (cytoplasm)
   Genes: PP_4908
   Evidence: PMID 14663079, 9020089

49. phosphatidylethanolamine transport via ABC system (n-C18:0, periplasm)
   ATP [cytoplasm] + H2O [cytoplasm] + phosphatidylethanolamine (dioctadecanoyl, n-C18:0) [cytoplasm] => ADP [cytoplasm] + H+ [cytoplasm] + phosphatidylethanolamine (dioctadecanoyl, n-C18:0) [periplasm] + Phosphate [cytoplasm]
   Genes: PP_4935

50. glycerol-3-phosphate acyltransferase (C18:1), EC 2.3.1.15
   Glycerol 3-phosphate + cis-octadec-11-enoyl-[acyl-carrier protein] (n-C18:1) => 1-octadec-11-enoyl-sn-glycerol 3-phosphate + acyl carrier protein  (cytoplasm)
   Genes: PP_1520

51. 1-octadec-7-enoyl-sn-glycerol 3-phosphate O-acyltransferase (n-C18:1), EC 2.3.1.51
   1-octadec-11-enoyl-sn-glycerol 3-phosphate + cis-octadec-11-enoyl-[acyl-carrier protein] (n-C18:1) => acyl carrier protein + 1,2-dioctadec-11-enoyl-sn-glycerol 3-phosphate  (cytoplasm)
   Genes: PP_1844

52. CDP-diacylglycerol synthetase (n-C18:1), EC 2.7.7.41
   CTP + H+ + 1,2-dioctadec-11-enoyl-sn-glycerol 3-phosphate => CDP-1,2-dioctadec-11-enoylglycerol + Diphosphate  (cytoplasm)
   Genes: PP_1596
   Evidence: PMID 8654980

53. Phosphatidylglycerol synthase (n-C18:1), EC 2.7.8.5
   CDP-1,2-dioctadec-11-enoylglycerol + Glycerol 3-phosphate => CMP + H+ + Phosphatidylglycerophosphate (dioctadec-11-enoyl, n-C18:1)  (cytoplasm)
   Genes: PP_4097
   Evidence: PMID 12534463

54. phosphatidylglycerophosphate transport via ABC system (n-C18:1, periplasm)
   ATP [cytoplasm] + H2O [cytoplasm] + Phosphatidylglycerophosphate (dioctadec-11-enoyl, n-C18:1) [cytoplasm] => ADP [cytoplasm] + H+ [cytoplasm] + Phosphatidylglycerophosphate (dioctadec-11-enoyl, n-C18:1) [periplasm] + Phosphate [cytoplasm]
   Genes: PP_4935

55. phosphatidylglycerol phosphate phosphatase (periplasm, n-C18:1), EC 3.1.3.27
   H2O + Phosphatidylglycerophosphate (dioctadec-11-enoyl, n-C18:1) => Phosphatidylglycerol (dioctadec-11-enoyl, n-C18:1) + Phosphate  (periplasm)
   Genes: PP_0520
   Evidence: PMID 14527277, 12534463

56. phosphatidylglycerol phosphate phosphatase (n-C18:1), EC 3.1.3.27
   H2O + Phosphatidylglycerophosphate (dioctadec-11-enoyl, n-C18:1) => Phosphatidylglycerol (dioctadec-11-enoyl, n-C18:1) + Phosphate  (cytoplasm)
   Genes: PP_0520
   Evidence: PMID 14527277, 12534463

57. Phosphatidylserine syntase (n-C18:1), EC 2.7.8.8
   CDP-1,2-dioctadec-11-enoylglycerol + L-Serine => CMP + H+ + phosphatidylserine (dioctadec-11-enoyl, n-C18:1)  (cytoplasm)
   Genes: (PP_4677) or (PP_3664)
   Evidence: PMID 14663079, 9020089

58. Phosphatidylserine decarboxylase (n-C18:1), EC 4.1.1.65
   H+ + phosphatidylserine (dioctadec-11-enoyl, n-C18:1) => CO2 + phosphatidylethanolamine (dioctadec-11-enoyl, n-C18:1)  (cytoplasm)
   Genes: PP_4908
   Evidence: PMID 14663079, 9020089

59. phosphatidylethanolamine transport via ABC system (n-C18:1, periplasm)
   ATP [cytoplasm] + H2O [cytoplasm] + phosphatidylethanolamine (dioctadec-11-enoyl, n-C18:1) [cytoplasm] => ADP [cytoplasm] + H+ [cytoplasm] + phosphatidylethanolamine (dioctadec-11-enoyl, n-C18:1) [periplasm] + Phosphate [cytoplasm]
   Genes: PP_4935

60. glycerol-3-phosphate dehydrogenase (FAD), EC 1.1.99.5
   Flavin adenine dinucleotide oxidized + Glycerol 3-phosphate => Dihydroxyacetone phosphate + Flavin adenine dinucleotide reduced  (cytoplasm)
   Genes: PP_1073
   Evidence: PMID 8157588

61. glycerol-3-phosphate dehydrogenase (NADP), EC 1.1.1.94
   Glycerol 3-phosphate + Nicotinamide adenine dinucleotide phosphate <=> Dihydroxyacetone phosphate + H+ + Nicotinamide adenine dinucleotide phosphate - reduced  (cytoplasm)
   Genes: PP_4169
   Evidence: PMID 8157588, 12534463

62. D-Glyceraldehyde dehydrogenase, EC 1.2.1.3
   D-Glyceraldehyde + H2O + Nicotinamide adenine dinucleotide <=> (R)-Glycerate + 2 H+ + Nicotinamide adenine dinucleotide - reduced  (cytoplasm)

Genes: PP_1844, PP_5364, PP_1596, PP_1520, PP_1073, PP_4169, PP_1076, PP_1075, PP_4935, PP_0520, PP_4097, PP_4908, PP_4677, PP_3664